CLEC9A: innate immunity interactions
Curated in InnateDB. Organism: Homo sapiens.

- CLEC9A interacts with Lyn (physical association). pull down, macrophage, ascites, PMID 18408006
- CLEC9A interacts with Syk (physical association). pull down, macrophage, ascites, PMID 18408006
- Complex of 7 interactors (physical association). pull down, epithelial cell, cervical cancer cell line, PMID 22483800